Asb1 (MGI:MGI:1929735)
Organism: Mus musculus
Type: Gene Ontology causal activity model

Annotated activities:
- Asb1 acts causally upstream of or within male genitalia development [mutant phenotype: PMID 11509662]